Organism: Cellvibrio japonicus (strain Ueda107) (Pseudomonas fluorescens subsp. cellulosa)

Sub-pathway: D-fructose 6-phosphate from N-acetylneuraminate
Step 5 of 5: Glucosamine-6-phosphate deaminase, gene nagB (CJA_1164), UniProt B3PBV0, EC 3.5.99.6
  alpha-D-glucosamine 6-phosphate + H2O = beta-D-fructose 6-phosphate + NH4(+) [RHEA:12172]
  Function: Catalyzes the reversible isomerization-deamination of glucosamine 6-phosphate (GlcN6P) to form fructose 6-phosphate (Fru6P) and ammonium ion.
  Evidence for the pathway: by sequence model

Pathway: N-acetylneuraminate degradation (amino-sugar metabolism) in Cellvibrio japonicus (strain Ueda107) (Pseudomonas fluorescens subsp. cellulosa).
